CDC45 (SGD:S000004093)
GO-CAM causal activity model. Organism: Saccharomyces cerevisiae S288C.

Annotated activities:
- CDC45 has DNA replication origin binding [direct assay: PMID 12019222]
- CDC45 has chromatin binding [direct assay: PMID 15494305]
- CDC45 acts in double-strand break repair via break-induced replication [mutant phenotype: PMID 20516198]
- CDC45 acts in DNA replication initiation [mutant phenotype: PMID 2044962]
- CDC45 has single-stranded DNA binding [direct assay: PMID 23382391]
Other statements:
- CDC45 (located in nuclear replication fork) [direct assay: PMID 16103218]
- CDC45 (located in nucleus) [direct assay: PMID 8901577]
- CDC45 (part of CMG complex) [direct assay: PMID 26524492]
- CDC45 (part of DNA replication preinitiation complex) [direct assay: PMID 9554851]